MNXR135779: enoyl-[acyl-carrier-protein] reductase (NADH) (n-C14:1)

Reaction: NADH + Trans-3-cis-7-myristoleoyl-[acyl-carrier protein] = (Z)-tetradec-7-enoyl-[acyl-carrier protein] + NAD(+)
Not balanced or not checked.
EC numbers: 1.3.1.9 (enoyl-[acyl-carrier-protein] reductase (NADH))

The same reaction in each source database:
- ModelSEED rxn08390 (enoyl-[acyl-carrier-protein] reductase (NADH) (n-C14:1); EAR141x): NADH + H+ + trans-3-cis-7-myristoleoyl-[acyl-carrier protein] = NAD + Tetradecenoyl-ACP
